# Agelenin
KEGG compound C20115

Properties
* Sequence: GGCLPHNRFC NALSGPRCCS GLKCKELSIW DSRCL
* Type: Peptide

Classification
* Natural toxins > Venoms > Spider venoms > Others

Cross-references
* PubChem: 135626575
